acyl-phosphate:D-fructose phosphotransferase
KEGG reaction R08407

## Equation
Acyl phosphate + D-Fructose <=> Carboxylate + D-Fructose 1-phosphate

## Compounds
* Carboxylate (C00060, CO2R)
* D-Fructose (C00095, C6H12O6)
* D-Fructose 1-phosphate (C01094, C6H13O9P)
* Acyl phosphate (C02133, CH2O5PR)

## Substrate-product pairs
* D-Fructose / D-Fructose 1-phosphate (RC00017)
* Carboxylate / Acyl phosphate (RC00043)

## Enzymes
* acyl-phosphate---hexose phosphotransferase (EC 2.7.1.61)
